2-trans-ABA (cpd24848) in ModelSEED biochemistry

formula C15H19O4, charge -1, mass 264.0; SMILES CC1=CC(=O)CC(C)(C)[C@@]1(O)/C=C/C(C)=C/C(=O)[O-]; InChIKey JLIDBLDQVAYHNE-IBPUIESWSA-M

Synonyms: (2E,4E)-5-[(1S)-1-hydroxy-2,6,6-trimethyl-4-oxocyclohex-2-en-1-yl]-3-methylpenta-2,4-dienoate; (S)-2-trans-abscisate; (S)-2-trans-abscisic acid(1-); 2-trans-abscisate; 2-trans-abscisic acid; 2-trans-(+)-ABA(1-); 2-trans-(+)-abscisate

MetaCyc CPD-7731; ChEBI 62421

Formed in:
- O2 + trans-ABA alcohol + NAD-P-OR-NOP <=> H2O + 2-trans-ABA + NADH-P-OR-NOP (rxn26769, EC 1.14.13.-)
- NADP + O2 + trans-ABA alcohol => H2O + NADPH + 2-trans-ABA (rxn37459, EC 1.14.13.-)
- NAD + O2 + trans-ABA alcohol => H2O + NADH + 2-trans-ABA (rxn37460, EC 1.14.13.-)
- O2 + Reduced flavin + (+)-trans-ABA aldehyde <=> H2O + 2 H+ + Flavin + 2-trans-ABA (rxn42804)
- 2 O2 + 2 Reduced flavin + trans-ABA alcohol <=> 3 H2O + 3 H+ + 2 Flavin + 2-trans-ABA (rxn47570)
Consumed in:
- UDP-glucose + 2-trans-ABA <=> UDP + beta-D-glucopyranosyl trans-(+)-abscisate (rxn49991)